Fe(III)-{N-(2,3-dihydroxybenzoyl)-L-seryl-N-(C-5-[deoxy-beta-D-glucosyl]-2,3-dihydroxybenzoyl)-L-serine} (cpd38458) in ModelSEED biochemistry

formula C26H26FeN2O16, charge -1; SMILES O=C1N[C@H](C(=O)[O-])COC(=O)[C@H](CO)NC(=O)c2cccc3c2[O][FeH]2([O]c4cc([C@@H]5O[C@H](CO)[C@@H](O)[C@H](O)[C@H]5O)cc1c4[O]2)[O]3; InChIKey TZDNYZWVPMIXNW-GKECYKDFSA-M

Synonyms: Fe(3+)-(salmochelin S1) complex; Fe3+-{O-3-[N-(2,3-dihydroxybenzoyl)-L-seryl]-N-(C-5-deoxyglucosyl-2,3-dihydroxybenzoyl)-L-serine} complex; iron(III)-[salmochelin S1] complex

MetaCyc CPD-21609; ChEBI 143775

Formed in:
- H2O + 2 H+ + Fe(III)-{N-(2,3-dihydroxybenzoyl)-L-seryl-[N-(C-5-[deoxy-beta-D-glucosyl]-2,3-dihydroxybenzoyl)-L-serine]2} <=> Fe(III)-{N-(2,3-dihydroxybenzoyl)-L-seryl-N-(C-5-[deoxy-beta-D-glucosyl]-2,3-dihydroxybenzoyl)-L-serine} + N-(C-5-[deoxy-beta-D-glucosyl]-2,3-dihydroxybenzoyl)-L-serine (rxn54865)
- H2O + 2 H+ + Fe(III)-{di[N-(2,3-dihydroxybenzoyl)-L-seryl]-N-(C-5-[deoxy-beta-D-glucosyl]-2,3-dihydroxybenzoyl)-L-serine} <=> 2,3-Dihydroxy-N-benzoyl-L-serine + Fe(III)-{N-(2,3-dihydroxybenzoyl)-L-seryl-N-(C-5-[deoxy-beta-D-glucosyl]-2,3-dihydroxybenzoyl)-L-serine} (rxn54866)